Reaction: Transferrin[Fe(II)]2 = Fe + Apotransferrin
Not balanced or not checked.
Compounds:
- Transferrin[Fe(II)]2 (MNXM21532; keggC:C03029)
- Fe (MNXM726710; chebi:18248), Fe, charge 0, SMILES [Fe]
- Apotransferrin (MNXM8317; chebi:2786)

The same reaction in each source database:
- ModelSEED: Transferrin[Fe(II)]2 = Fe + Apotransferrin

Names: R04124

Source identifiers: ModelSEED rxn06599
MetaNetX MNXR135298
